Caption: Tyrosine is degraded via a five-step metabolic pathway. Shown are the chemical structures of the intermediates and enzymes involved in catalyzing each step. Also indicated are the locations of the tatn-1(baf1) and hpd-1(ok1955) mutations and fah-1(RNAi) used to manipulate levels of the reactive metabolites maleylacetoacetate and fumarylacetoacetate.
Paper: skn-1-Dependent and -Independent Regulation of aip-1 Expression following Metabolic Stress in Caenorhabditis elegans . Annabel A. Ferguson, et al. Mol Cell Biol. 2010 Jun;30(11):2651-2667. PMC2876512, F1
Pathway figure: Tyrosine is degraded via a five-step metabolic pathway
